OCRL: pathway-derived functional interactions
Reactome functional interaction network. Organism: Homo sapiens.

- OCRL is functionally linked, without direction, to [same complex, shared input] AAK1, ACTR2, ACTR3, ADRB2, AGFG1, AMPH, AP2A1, AP2A2, AP2B1, AP2M1, AP2S1, APOB, AREG, ARPC1A, ARPC2, ARPC3, ARPC4, ARPC5, ARRB1, ARRB2, AVP, AVPR2, BIN1, BTC, CBL, CD3D, CD3G, CD4, CFTR, CHRM2, CLTA, CLTB, CLTC, CLTCL1, CTTN, DAB2, DNAJC6, DNM2, DVL2, EGF, EGFR, EPGN, EPN1, EPN2, EPS15, EPS15L1, EREG, FNBP1, FNBP1L, FZD4, GAK, GAPVD1, GRB2, HBEGF, HGS, HIP1, HIP1R, HSPA8, IGF2R, IL7R, ITSN1, KIAA0319, LDLR, LDLRAP1, LRP2, M6PR, NECAP1, PACSIN2, PICALM, RAB5A, REPS1, REPS2, RPS27A, SCARB2, SGIP1, SH3GL2, SH3KBP1, SLC18A3, SLC2A8, SNX9, STAM, STAM2, STON2, SYT1, SYT2, SYT9, TF, TFRC, TGFA, TGOLN2, TRIP10, UBA52, UBB, UBC, VAMP2, VAMP3, VAMP4, VAMP7, VAMP8, WASL, WNT5A.